Pathway figure: Schematic diagram showing the possible pathways involved in the activation of astroglial Cx43 hemichannels and Panx1 channels evoked by in vivo ethanol exposure during adolescence
Paper: Heavy Alcohol Exposure Activates Astroglial Hemichannels and Pannexons in the Hippocampus of Adolescent Rats: Effects on Neuroinflammation and Astrocyte Arborization. Gonzalo I. Gómez, et al. Front Cell Neurosci. 2018;12:472. PMC6288256, F9
Possible Homo sapiens genes, matched automatically to the figure's text: RELB, NFKB1, MAPK9, MAPK10, MAPK1, MAPK8, MAPK3, MAPK14, MAPK12, MAPK13, MAPK11, REL, RELA, IL1B, IL6, NFKB2, TNF, GJA1, PANX1

Caption: Schematic diagram showing the possible pathways involved in the activation of astroglial Cx43 hemichannels and Panx1 channels evoked by in vivo ethanol exposure during adolescence. Ethanol could stimulate directly astrocytes (1) with a signal transduction that possibly involves NF-κβ signaling associated to p38 MAPK and iNOS activation, NO production and further stimulation of COXs (2). Alternatively, activation of NF-κβ signaling in astrocytes and/or microglia could evoke the autocrine/paracrine release of IL-1β, TNF-α, and IL-6, which are well-known inducers of the opening of hemichannel (HC) and pannexons via the stimulation of p38 MAPK/iNOS/COX pathway (3). The latter cascade through an unknown mechanism likely increase cytoplasmic levels of Ca2+ (4), which is known to open Cx43 HCs and Panx1 channels (CHs) (5).
